Text mining of the figure suggests these Homo sapiens genes: CORT, CRH, TNF
Text mining of the figure suggests these Mus musculus genes: Cort, Crh, Tnf

Caption: A simplified schematic diagram of the messenger role of some hormones in the treatment of asthma with traditional Chinese medicine. Yanghe Pingchuan granules, noraconitine, and glycyrrhizic acid induce airway smooth muscle dilation and relieve asthma by activating adrenaline β 2-AR. Activating G-protein-coupled cAMP signaling pathway (not shown) inhibits IL-8 secretion and asthma airway inflammation associated with NF-κB (not shown) induced by TNF- α. Ginkgo biloba tablets combined with Herba Epimedii and Ligustrum lucidum can promote the increase of COR, affect the HPA axis through the action of GCR, and alleviate airway inflammation. G. biloba tablets, Xiaochuan Ning granule, and Jinkui Shenqi pills can reduce the expression of ACTH, affect the HPA axis, and, finally, alleviate airway inflammation. HPA axis, hypothalamic–pituitary–adrenal axis; CRH, corticotropin-releasing hormone; ACTH, adreno-cortico-tropic-hormone; COR, cortisol; GCR, glucocorticoid receptor; cAMP, cyclic adenosine monophosphate; TNF-α, tumor necrosis factor-α; IL-8, interleukin-8.
Paper: Potential cellular endocrinology mechanisms underlying the effects of Chinese herbal medicine therapy on asthma. Zeyu Meng, et al. Front Endocrinol (Lausanne). 2022;13:916328. PMC9424672, F5
Pathway figure: Cellular endocrinology mechanisms underlying the effects of Chinese herbal medicine therapy on asthma
